ModelSEED biochemistry: EC 2.3.1 (part 10 of 11)

1278 reactions.

rxn19952 | ISOVALERYLCOA-DHLIPOAMIDE-RXN.c | CoA + BCAA-dehydrogenase-3MB-DH-lipoyl <=> Isovaleryl-CoA + BCAA-dehydrogenase-DH-lipoyl | EC 2.3.1.168; MetaCyc ISOVALERYLCOA-DHLIPOAMIDE-RXN; also called dihydrolipoyllysine-residue (3-methylbutanoyl)transferase
rxn20183 | MBCOA-DHLIPOAMIDE-RXN.c | CoA + BCAA-dehydrogenase-2MB-DH-lipoyl <=> 2-Methylbutyryl-CoA + BCAA-dehydrogenase-DH-lipoyl | EC 2.3.1.168; MetaCyc MBCOA-DHLIPOAMIDE-RXN; also called dihydrolipoyllysine-residue (2-methylbutanoyl)transferase
rxn27957 | ISOVALERYLCOA-DHLIPOAMIDE-RXN.m | CoA + BCAA-dehydrogenase-3MB-DH-lipoyl <=> Isovaleryl-CoA + BCAA-dehydrogenase-DH-lipoyl | EC 2.3.1.168; MetaCyc ISOVALERYLCOA-DHLIPOAMIDE-RXN; also called dihydrolipoyllysine-residue (3-methylbutanoyl)transferase; obsolete duplicate of rxn19952
rxn27987 | MBCOA-DHLIPOAMIDE-RXN.m | CoA + BCAA-dehydrogenase-2MB-DH-lipoyl <=> 2-Methylbutyryl-CoA + BCAA-dehydrogenase-DH-lipoyl | EC 2.3.1.168; MetaCyc MBCOA-DHLIPOAMIDE-RXN; also called dihydrolipoyllysine-residue (2-methylbutanoyl)transferase; obsolete duplicate of rxn20183
rxn31238 | branched chain alpha-keto acid dehydrogenase E2 subunit (din3) | CoA + S-(2-Methylpropionyl)-dihydrolipoamide <=> Dihydrolipoamide + Isobutyryl-CoA | EC 2.3.1.168; dG'0 -1.4 +/- 0.4 kcal/mol (eQuilibrator); KEGG R02662; also called 2-methylpropanoyl-CoA:enzyme N6-(dihydrolipoyl)lysine; 2-methylpropanoyl-CoA:enzyme N6-(dihydrolipoyl)lysine S-(2-methylpropanoyl)transferase; S-(2-methylpropanoyl)transferase; dihydrolipoyllysine-residue (2-methylpropanoyl)transferase, Isobutyryl-CoA forming; obsolete duplicate of rxn01925, rxn35538
rxn35537 | dihydrolipoyllysine-residue (2-methylpropanoyl)transferase, 2-Methylbutanoyl-CoA forming | CoA + S-(2-Methylbutanoyl)-dihydrolipoamide <=> Dihydrolipoamide + 2-Methylbutyryl-CoA | EC 2.3.1.168; dG'0 -1.4 +/- 0.4 kcal/mol (eQuilibrator); also called (S)-2-methylbutanoyl-CoA:enzyme N6-(dihydrolipoyl)lysine; S-(2-methylbutanoyl)transferase; branched chain alpha-keto acid dehydrogenase E2 subunit (din3); obsolete duplicate of rxn02271
rxn35538 | dihydrolipoyllysine-residue (2-methylpropanoyl)transferase, Isobutyryl-CoA forming | CoA + S-(2-Methylpropionyl)-dihydrolipoamide <=> Dihydrolipoamide + Isobutyryl-CoA | EC 2.3.1.168; dG'0 -1.4 +/- 0.4 kcal/mol (eQuilibrator); KEGG R02662; also called 2-methylpropanoyl-CoA:enzyme N6-(dihydrolipoyl)lysine; 2-methylpropanoyl-CoA:enzyme N6-(dihydrolipoyl)lysine S-(2-methylpropanoyl)transferase; S-(2-methylpropanoyl)transferase; branched chain alpha-keto acid dehydrogenase E2 subunit (din3); obsolete duplicate of rxn01925, rxn31238
rxn35539 | dihydrolipoyllysine-residue (2-methylpropanoyl)transferase, Isovaleryl-CoA forming | CoA + S-(3-Methylbutanoyl)-dihydrolipoamide <=> Dihydrolipoamide + Isovaleryl-CoA | EC 2.3.1.168; dG'0 -1.4 +/- 0.4 kcal/mol (eQuilibrator); also called 3-methylbutanoyl-CoA:enzyme N6-(dihydrolipoyl)lysine; S-(3-methylbutanoyl)transferase; branched chain alpha-keto acid dehydrogenase E2 subunit (din3); obsolete duplicate of rxn02867
rxn12080 | acetyl-CoA:corrinoid protein O-acetyltransferase | Acetyl-CoA + 2 H+ + Corrinoid <=> CoA + CO + Methylcorrinoid | EC 2.3.1.169; KEGG R08433
rxn19033 | acetyl-CoA:corrinoid protein O-acetyltransferase | Acetyl-CoA + Corrinoid-Fe-S-proteins <=> CoA + CO + Methylated-corrinoid-Fe-S-Proteins | EC 2.3.1.169; MetaCyc ACETYLSYNCLTH-RXN; also called CO-methylating acetyl-CoA synthase; not balanced as written (CPDFORMERROR)
rxn46111 | unnamed reaction | Acetyl-CoA + 2 H+ + MTAC <=> CoA + CO + Methylated-corrinoid-Fe-S-Proteins | EC 2.3.1.169; MetaCyc ACETYLSYNCLTH-RXN; not balanced as written (MI:C:13/H:15/N:2/O:7/P:1)
rxn05020 | malonyl-CoA:4-coumaroyl-CoA malonyltransferase (cyclizing, reducing) | 4 CoA + 3 CO2 + Isoliquiritigenin => NADPH + H+ + 3 Malonyl-CoA + 4-Coumaroyl-CoA | EC 2.3.1.170; not balanced as written (MI:C:-21/H:-24/N:-7/O:-18/P:-3|CI:6)
rxn04616 | malonyl-CoA:anthocyanidin-3-O-beta-D-glucoside 6''-O-malonyltransferase | Malonyl-CoA + Pelargonidin 3-glucoside <=> CoA + Pelargonidin 3-O-(6-O-malonyl-beta-D-glucoside) | EC 2.3.1.171; dG'0 0.5 +/- 0.6 kcal/mol (eQuilibrator); KEGG R06801; MetaCyc RXN-7834; also called 6''-O-malonyltransferase; anthocyanin 6''-O-malonyltransferase; malonyl-CoA:anthocyanidin-3-O-beta-D-glucoside
rxn04632 | malonyl-CoA:anthocyanidin-3-O-beta-D-glucoside 6''-O-malonyltransferase | Malonyl-CoA + Cyanidin 3-O-glucoside <=> CoA + Cyanidin-3-(6'-malonylglucoside) | EC 2.3.1.171; dG'0 0.4 +/- 0.6 kcal/mol (eQuilibrator); KEGG R06817; MetaCyc RXN-15335; also called 6''-O-malonyltransferase; cyanidin 3-O-beta-glucoside-6"-O-malonyltransferase; malonyl-CoA:anthocyanidin-3-O-beta-D-glucoside
rxn07220 | malonyl-CoA:anthocyanidin-3-O-beta-D-glucoside 6''-O-malonyltransferase | H+ + Malonyl-CoA + Anthocyanidin-3-O-D-glucoside <=> CoA + Anthocyanidin 3-O-(6-O-malonyl-beta-D-glucoside) | EC 2.3.1.171; KEGG R07255; also called 6''-O-malonyltransferase; malonyl-CoA:anthocyanidin-3-O-beta-D-glucoside; not balanced as written (MI:R:-1|CI:-1)
rxn07728 | malonyl-CoA:anthocyanidin-3-O-beta-D-glucoside 6''-O-malonyltransferase | Malonyl-CoA + Mirtillin <=> CoA + Delphinidin 3-O-(6-O-malonyl-beta-D-glucoside) | EC 2.3.1.171; dG'0 0.3 +/- 0.6 kcal/mol (eQuilibrator); KEGG R07938; also called 6''-O-malonyltransferase; malonyl-CoA:anthocyanidin-3-O-beta-D-glucoside
rxn17466 | malonyl-CoA:anthocyanidin-3-O-beta-D-glucoside 6''-O-malonyltransferase | Malonyl-CoA + Anthocyanidin-3-O-beta-D-glucosides <=> CoA + Anthocyanidin-malonyl-beta-D-glucosides | EC 2.3.1.171; MetaCyc 2.3.1.171-RXN; also called anthocyanin 6''-O-malonyltransferase
rxn24689 | anthocyanin 6''-O-malonyltransferase | Malonyl-CoA + Mirtillin <=> CoA + delphinidin 3-O-(6''-O-malonyl)-beta-glucoside | EC 2.3.1.171; dG'0 0.3 +/- 0.6 kcal/mol (eQuilibrator); MetaCyc RXN-8206
rxn04614 | malonyl-CoA:pelargonidin-3-O-(6-caffeoyl-beta-D-glucoside)-5-O-beta-D-glucoside 6'''-O-malonyltransferase | Malonyl-CoA + Bisdemalonylsalvianin <=> CoA + Monodemalonylsalvianin | EC 2.3.1.172; dG'0 0.7 +/- 0.6 kcal/mol (eQuilibrator); KEGG R06799; MetaCyc 2.3.1.172-RXN; Rhea 21988, 21989, 21990, 21991; also called D-glucoside 6'''-O-malonyltransferase; anthocyanin 5-O-glucoside 6'''-O-malonyltransferase; malonyl-CoA:pelargonidin-3-O-(6-caffeoyl-beta-D-glucoside)-5-O-beta-
rxn07700 | malonyl-CoA:cyanidin-3-O-(6-caffeoyl-beta-D-glucoside)-5-O-beta-D-glucoside 6'''-O-malonyltransferase | Malonyl-CoA + Shisonin <=> CoA + Malonylshisonin | EC 2.3.1.172; dG'0 0.7 +/- 0.6 kcal/mol (eQuilibrator); KEGG R07910; MetaCyc RXN-8171; also called glucoside 6'''-O-malonyltransferase; malonyl-CoA:cyanidin-3-O-(6-caffeoyl-beta-D-glucoside)-5-O-beta-D-
rxn04621 | 4-coumaroyl-CoA:flavonol-3-O-[beta-D-glucosyl-(1->2)-beta-D-glucosyl-(1->2)-beta-D-glucoside] 6'''-O-4-coumaroyltransferase | 4-Coumaroyl-CoA + Kaempferol 3-sophorotrioside <=> CoA + Kaempferol 3-O-[6-(4-coumaroyl)-beta-D-glucosyl-(1->2)-beta-D-glucosyl-(1->2)- beta-D-glucoside] | EC 2.3.1.173; dG'0 -1.4 +/- 0.6 kcal/mol (eQuilibrator); KEGG R06806; also called 4-coumaroyl-CoA:flavonol-3-O-[beta-D-glucosyl-(1->2)-beta-D-; glucosyl-(1->2)-beta-D-glucoside] 6'''-O-4-coumaroyltransferase
rxn17467 | 4-coumaroyl-CoA:flavonol-3-O-[beta-D-glucosyl-(1->2)-beta-D-glucoside] 6'''-O-4-coumaroyltransferase (incorrect) | 4-Coumaroyl-CoA + Flavonol-glucosyl-glucosyl-glucosides <=> CoA + Flavonol-cumaroyl-glucosides | EC 2.3.1.173; MetaCyc 2.3.1.173-RXN; also called 4-coumaroyl-CoA:flavonol 3-O-[beta-D-glucosyl-(1->2)-beta-D-glucosyl-(1->2)-beta-D-glucoside] 6'''-O-4-coumaroyltransferase; flavonol-3-O-triglucoside O-coumaroyltransferase
rxn24759 | RXN-8291.c | 4-Coumaroyl-CoA + kaempferol 3-O-beta-D-glucosyl-(1->2)-glucosyl-(1->2)-beta-D-glucoside <=> CoA + kaempferol 3-O-[6-(4-coumaroyl)-beta-D-glucosyl-(1->2)-glucosyl-(1->2)-beta-D-glucoside | EC 2.3.1.173; dG'0 -1.4 +/- 0.6 kcal/mol (eQuilibrator); MetaCyc RXN-8291
rxn20845 | RXN-10086.c | Acetyl-CoA + (2S)-Methylsuccinyl-CoA <=> CoA + 4-methyl-3-ketoadipyl-CoA | EC 2.3.1.174; dG'0 7.4 +/- 0.4 kcal/mol (eQuilibrator); MetaCyc RXN-10086
rxn02198 | acetyl-CoA:deacetylcephalosporin-C O-acetyltransferase | CoA + Cephalosporin C <=> Acetyl-CoA + Deacetylcephalosporin C | EC 2.3.1.175; dG'0 -0.1 +/- 0.6 kcal/mol (eQuilibrator); KEGG R03064; MetaCyc 2.3.1.175-RXN; Rhea 23860, 23861, 23862, 23863; also called CPC acetylhydrolase; DAC acetyltransferase; DAC-AT; acetyl coenzyme A:DAC acetyltransferase
rxn02639 | 3alpha,7alpha,12alpha-trihydroxy-5beta-cholanoyl-CoA:propanoyl-CoA C-acyltransferase | Propionyl-CoA + Choloyl-CoA <=> CoA + 3alpha,7alpha,12alpha-Trihydroxy-5beta-24-oxocholestanoyl-CoA | EC 2.3.1.176; KEGG R03719; MetaCyc 2.3.1.176-RXN; Rhea 16865, 16866, 16867, 16868; also called PTE-2 (ambiguous); SCP; choloyl-CoA:propanoyl-CoA C-acyltransferase; propanoyl-CoA C-acyltransferase
rxn14138 | Propanoyl-CoA:acetyl-CoA C-acyltransferase | Propionyl-CoA + Chenodeoxycholoyl-CoA <=> CoA + 3alpha,7alpha-Dihydroxy-5beta-24-oxocholestanoyl-CoA | EC 2.3.1.176; KEGG R04811; also called 3alpha,7alpha-dihydroxy-5beta-cholanoyl-CoA:propanoyl-CoA; C-acyltransferase
rxn17468 | sterol carrier protein-chi | CoA + 3alpha,7alpha,12alpha-Trihydroxy-5beta-24-oxocholestanoyl-CoA <=> Propionyl-CoA + Choloyl-CoA | EC 2.3.1.176; KEGG R03719; MetaCyc 2.3.1.176-RXN; Rhea 16865, 16866, 16867, 16868; also called 3alpha,7alpha,12alpha-trihydroxy-5beta-cholanoyl-CoA:propanoyl-CoA C-acyltransferase; PTE-2 (ambiguous); SCP; choloyl-CoA:propanoyl-CoA C-acyltransferase; obsolete duplicate of rxn02639
rxn23122 | propanoyl-CoA C-acyltransferase | CoA + 3,24-dioxocholest-4-en-26-oyl-CoA <=> Propionyl-CoA + 3-oxochol-4-en-24-oyl-CoA | EC 2.3.1.176; MetaCyc RXN-12706
rxn25889 | RXN-9850.c | CoA + 3alpha,7alpha-dihydroxy-24-oxo-5beta-cholestanoyl CoA <=> Propionyl-CoA + Chenodeoxycholoyl-CoA | EC 2.3.1.176; MetaCyc RXN-9850
rxn25890 | RXN-9850.x | CoA + 3alpha,7alpha-dihydroxy-24-oxo-5beta-cholestanoyl CoA <=> Propionyl-CoA + Chenodeoxycholoyl-CoA | EC 2.3.1.176; MetaCyc RXN-9850; obsolete duplicate of rxn25889
rxn27505 | Propanoyl-CoA C-acyltransferase | Propionyl-CoA + 3-alpha,7-alpha,12-alpha-trihydroxy-5-beta-cholanoyl-CoA <=> CoA + 3alpha,7alpha,12alpha-Trihydroxy-5beta-24-oxocholestanoyl-CoA | EC 2.3.1.176; not balanced as written (CPDFORMERROR)
rxn16463 | malonyl-CoA:benzoyl-CoA malonyltransferase (cyclizing) | 3 H+ + 3 Malonyl-CoA + Benzoyl-CoA => 4 CoA + 4 CO2 + 3,5-Dihydroxybiphenyl | EC 2.3.1.177; KEGG R09621; MetaCyc 2.3.1.177-RXN; Rhea 22292, 22293, 22294, 22295; also called BIS; biphenyl synthase; malonyl-CoA:benzoyl-CoA malonyltransferase
rxn04787 | L-2,4-diaminobutyrate acetyltransferase | Acetyl-CoA + L-2,4-Diaminobutyrate <=> CoA + H+ + N-gamma-Acetyldiaminobutyrate | EC 2.3.1.178; dG'0 -5.2 +/- 0.5 kcal/mol (eQuilibrator); KEGG R06978; MetaCyc R102-RXN; Rhea 16901, 16902, 16903, 16904; also called 2,4-diaminobutanoate acetyltransferase; DAB acetyltransferase; DABA acetyltransferase; DABAcT
rxn05343 | Octanoyl-[acyl-carrier protein]:malonyl-[acyl-carrier-protein] C-acyltransferase (decarboxylating) | Octanoyl-ACP + Malonyl-acyl-carrierprotein- <=> CO2 + 3-oxodecanoyl-acp + ACP | EC 2.3.1.179, 2.3.1.180, 2.3.1.41, 2.3.1.85, 2.3.1.86; KEGG R04960; MetaCyc RXN-9527; BiGG 3OAS100, CEM1_4, FAS2_4_1, MCMAT4; Rhea 41852, 41853, 41854, 41855; also called 3-oxo-decanoyl-[acyl-carrier protein] synthase; 3-oxoacyl-[acyl-carrier-protein] synthase; 3-oxoacyl-[acyl-carrier-protein] synthase (n-C10:0); 3-oxoacyl-[acyl-carrier-protein] synthase III, beta-ketoacyl-ACP synthase III / 3-ketoacyl-acyl carrier protein synthase III (KAS III)
rxn05344 | Tetradecanoyl-[acyl-carrier protein]:malonyl-[acyl-carrier-protein] C-acyltransferase (decarboxylating) | Myristoyl-ACP + Malonyl-acyl-carrierprotein- <=> CO2 + 3-oxohexadecanoyl-acp + ACP | EC 2.3.1.179, 2.3.1.180, 2.3.1.41, 2.3.1.85, 2.3.1.86; KEGG R04968; BiGG CEM1_7, FAS2_7_1, MCMAT7; Rhea 41900, 41901, 41902, 41903; also called 3-oxoacyl-[acyl-carrier-protein] synthase; 3-oxoacyl-[acyl-carrier-protein] synthase III, beta-ketoacyl-ACP synthase III / 3-ketoacyl-acyl carrier protein synthase III (KAS III); 3-oxoacyl-[acyl-carrier-protein] synthase homolog; 3oxoacyl-acp synthase (c16:0)
rxn05345 | dodecanoyl-[acyl-carrier-protein]:malonyl-[acyl-carrier-protein] C-acyltransferase (decarboxylating) | Dodecanoyl-ACP + Malonyl-acyl-carrierprotein- <=> CO2 + 3-oxotetradecanoyl-acp + ACP | EC 2.3.1.179, 2.3.1.180, 2.3.1.41, 2.3.1.85, 2.3.1.86; KEGG R04726; MetaCyc RXN-9535; BiGG 3OAS140, CEM1_6, FAS2_6_1, MCMAT6; Rhea 41884, 41885, 41886, 41887; also called 3-ketoacyl-acyl carrier protein synthase; 3-oxoacyl-[acyl-carrier-protein] synthase; 3-oxoacyl-[acyl-carrier-protein] synthase (n-C14:0); 3-oxoacyl-[acyl-carrier-protein] synthase III, beta-ketoacyl-ACP synthase III / 3-ketoacyl-acyl carrier protein synthase III (KAS III)
rxn05346 | butyryl-[acyl-carrier protein]:malonyl-[acyl-carrier-protein] C-acyltransferase (decarboxylating) | Butyryl-ACP + Malonyl-acyl-carrierprotein- <=> CO2 + 3-Oxohexanoyl-[acp] + ACP | EC 2.3.1.179, 2.3.1.180, 2.3.1.41, 2.3.1.85, 2.3.1.86; KEGG R04952; MetaCyc RXN-9516; BiGG 3OAS60, CEM1_2, FAS2_2_1, MCMAT2; Rhea 41820, 41821, 41822, 41823; also called 3-oxo-hexanoyl-[acyl-carrier protein] synthase; 3-oxoacyl-[acyl-carrier-protein] synthase; 3-oxoacyl-[acyl-carrier-protein] synthase (n-C6:0); 3-oxoacyl-[acyl-carrier-protein] synthase III, beta-ketoacyl-ACP synthase III / 3-ketoacyl-acyl carrier protein synthase III (KAS III)
rxn05347 | Acyl-[acyl-carrier-protein]:malonyl-[acyl-carrier-protein] C-acyltransferase (decarboxylating) | Malonyl-acyl-carrierprotein- + Acetyl-ACP <=> CO2 + Acetoacetyl-ACP + ACP | EC 2.3.1.179, 2.3.1.180, 2.3.1.41, 2.3.1.85, 2.3.1.86; KEGG R04355; MetaCyc 3-OXOACYL-ACP-SYNTH-BASE-RXN; BiGG ACMAT1, CEM1_1, FAS2_1_1, KAS14; also called 3-oxoacyl-[acyl-carrier-protein] synthase III, beta-ketoacyl-ACP synthase III / 3-ketoacyl-acyl carrier protein synthase III (KAS III); 3-oxoacyl-[acyl-carrier-protein] synthase homolog; 3oxoacyl-acp synthase (c4:0); Acyl-[acyl-carrier-protein]:malonyl-[acyl-carrier-protein]
rxn05348 | Decanoyl-[acyl-carrier protein]:malonyl-[acyl-carrier-protein] C-acyltransferase (decarboxylating) | Decanoyl-ACP + Malonyl-acyl-carrierprotein- <=> CO2 + 3-oxododecanoyl-acp + ACP | EC 2.3.1.179, 2.3.1.180, 2.3.1.41, 2.3.1.85, 2.3.1.86; KEGG R04963; MetaCyc RXN-9531; BiGG 3OAS120, CEM1_5, FAS2_5_1, MCMAT5; Rhea 41868, 41869, 41870, 41871; also called 3-oxo-dodecanoyl-[acyl-carrier protein] synthase; 3-oxoacyl-[acyl-carrier-protein] synthase; 3-oxoacyl-[acyl-carrier-protein] synthase (n-C12:0); 3-oxoacyl-[acyl-carrier-protein] synthase III, beta-ketoacyl-ACP synthase III / 3-ketoacyl-acyl carrier protein synthase III (KAS III)
rxn05349 | acetyl-CoA:[acyl-carrier-protein] S-acetyltransferase | Acetyl-CoA + ACP <=> CoA + Acetyl-ACP | EC 2.3.1.179, 2.3.1.180, 2.3.1.38, 2.3.1.85, 2.3.1.86; KEGG R01624; MetaCyc ACP-S-ACETYLTRANSFER-RXN; BiGG ACOATA, ACOATAm, FAS1_s; Rhea 41788, 41789, 41790, 41791; also called 3-oxoacyl-[acyl-carrier-protein] synthase III, beta-ketoacyl-ACP synthase III / 3-ketoacyl-acyl carrier protein synthase III (KAS III); ACAT; Acetyl-CoA ACP transacylase; Acetyl-CoAACPtransacylase
rxn05350 | hexanoyl-[acyl-carrier protein]:malonyl-[acyl-carrier-protein] C-acyltransferase (decarboxylating) | H+ + Hexanoyl-ACP + Malonyl-acyl-carrierprotein- <=> CO2 + 3-oxooctanoyl-acp + ACP | EC 2.3.1.179, 2.3.1.180, 2.3.1.41, 2.3.1.85, 2.3.1.86; KEGG R04957; MetaCyc RXN-9523; BiGG 3OAS80, CEM1_3, FAS2_3_1, MCMAT3; Rhea 41836, 41837, 41838, 41839; also called 3-oxo-octanoyl-[acyl-carrier protein] synthase; 3-oxoacyl-[acyl-carrier-protein] synthase; 3-oxoacyl-[acyl-carrier-protein] synthase (n-C8:0); 3-oxoacyl-[acyl-carrier-protein] synthase III, beta-ketoacyl-ACP synthase III / 3-ketoacyl-acyl carrier protein synthase III (KAS III); not balanced as written (CK|CI:-1)
rxn17469 | FabF | Malonyl-acyl-carrierprotein- + Palmitoleoyl-ACPs <=> CO2 + ACP + 3-oxo-cis-vaccenoyl-ACPs | EC 2.3.1.179; MetaCyc 2.3.1.179-RXN; also called (Z)-hexadec-11-enoyl-[acyl-carrier protein]:malonyl-[acyl-carrier protein] C-acyltransferase (decarboxylating); (Z)-hexadec-11-enoyl-[acyl-carrier-protein]:malonyl-[acyl-carrier-protein] C-acyltransferase (decarboxylating); 3-oxoacyl-acyl carrier protein synthase I; KAS II
rxn25639 | 3-oxo-hexanoyl-[acyl-carrier protein] synthase | Butyryl-ACP + Malonyl-acyl-carrierprotein- <=> CO2 + 3-Oxohexanoyl-[acp] + ACP | EC 2.3.1.179, 2.3.1.180, 2.3.1.41, 2.3.1.85, 2.3.1.86; KEGG R04952; MetaCyc RXN-9516; BiGG 3OAS60, CEM1_2, FAS2_2_1, MCMAT2; Rhea 41820, 41821, 41822, 41823; also called 3-oxoacyl-[acyl-carrier-protein] synthase; 3-oxoacyl-[acyl-carrier-protein] synthase (n-C6:0); 3-oxoacyl-[acyl-carrier-protein] synthase III, beta-ketoacyl-ACP synthase III / 3-ketoacyl-acyl carrier protein synthase III (KAS III); 3-oxoacyl-[acyl-carrier-protein] synthase homolog; obsolete duplicate of rxn05346, rxn31268, rxn38482
rxn25640 | 3-oxo-octanoyl-[acyl-carrier protein] synthase | H+ + Hexanoyl-ACP + Malonyl-acyl-carrierprotein- <=> CO2 + 3-oxooctanoyl-acp + ACP | EC 2.3.1.179, 2.3.1.180, 2.3.1.41, 2.3.1.85, 2.3.1.86; KEGG R04957; MetaCyc RXN-9523; BiGG 3OAS80, CEM1_3, FAS2_3_1, MCMAT3; Rhea 41836, 41837, 41838, 41839; also called 3-oxoacyl-[acyl-carrier-protein] synthase; 3-oxoacyl-[acyl-carrier-protein] synthase (n-C8:0); 3-oxoacyl-[acyl-carrier-protein] synthase III, beta-ketoacyl-ACP synthase III / 3-ketoacyl-acyl carrier protein synthase III (KAS III); 3-oxoacyl-[acyl-carrier-protein] synthase homolog; not balanced as written (CI:-1); obsolete duplicate of rxn05350, rxn31270, rxn38485
rxn25642 | 3-oxo-decanoyl-[acyl-carrier protein] synthase | Octanoyl-ACP + Malonyl-acyl-carrierprotein- <=> CO2 + 3-oxodecanoyl-acp + ACP | EC 2.3.1.179, 2.3.1.180, 2.3.1.41, 2.3.1.85, 2.3.1.86; KEGG R04960; MetaCyc RXN-9527; BiGG 3OAS100, CEM1_4, FAS2_4_1, MCMAT4; Rhea 41852, 41853, 41854, 41855; also called 3-oxoacyl-[acyl-carrier-protein] synthase; 3-oxoacyl-[acyl-carrier-protein] synthase (n-C10:0); 3-oxoacyl-[acyl-carrier-protein] synthase III, beta-ketoacyl-ACP synthase III / 3-ketoacyl-acyl carrier protein synthase III (KAS III); 3-oxoacyl-[acyl-carrier-protein] synthase homolog; obsolete duplicate of rxn05343, rxn31271, rxn38486
rxn25644 | 3-oxo-dodecanoyl-[acyl-carrier protein] synthase | Decanoyl-ACP + Malonyl-acyl-carrierprotein- <=> CO2 + 3-oxododecanoyl-acp + ACP | EC 2.3.1.179, 2.3.1.180, 2.3.1.41, 2.3.1.85, 2.3.1.86; KEGG R04963; MetaCyc RXN-9531; BiGG 3OAS120, CEM1_5, FAS2_5_1, MCMAT5; Rhea 41868, 41869, 41870, 41871; also called 3-oxoacyl-[acyl-carrier-protein] synthase; 3-oxoacyl-[acyl-carrier-protein] synthase (n-C12:0); 3-oxoacyl-[acyl-carrier-protein] synthase III, beta-ketoacyl-ACP synthase III / 3-ketoacyl-acyl carrier protein synthase III (KAS III); 3-oxoacyl-[acyl-carrier-protein] synthase homolog; obsolete duplicate of rxn05348, rxn31273, rxn38487
rxn25645 | beta-ketoacyl-ACP synthetase | Dodecanoyl-ACP + Malonyl-acyl-carrierprotein- <=> CO2 + 3-oxotetradecanoyl-acp + ACP | EC 2.3.1.179, 2.3.1.180, 2.3.1.41, 2.3.1.85, 2.3.1.86; KEGG R04726; MetaCyc RXN-9535; BiGG 3OAS140, CEM1_6, FAS2_6_1, MCMAT6; Rhea 41884, 41885, 41886, 41887; also called 3-ketoacyl-acyl carrier protein synthase; 3-oxoacyl-[acyl-carrier-protein] synthase; 3-oxoacyl-[acyl-carrier-protein] synthase (n-C14:0); 3-oxoacyl-[acyl-carrier-protein] synthase III, beta-ketoacyl-ACP synthase III / 3-ketoacyl-acyl carrier protein synthase III (KAS III); obsolete duplicate of rxn05345, rxn31259, rxn38490
rxn26534 | cis,cis-delta13,31-3-oxo-C50:2-[acyl-carrier protein] synthase | Malonyl-acyl-carrierprotein- + a cis,cis-delta11,29-C48:2-[acp] <=> CO2 + Holo-ACP-Synthases + a cis,cis-delta13,31-3-oxo-C50:2-[acp] | EC 2.3.1.179; MetaCyc RXN1G-1015; not balanced as written (CPDFORMERROR)
rxn26551 | cis,cis-delta15,33-3-oxo-C52:2-[acyl-carrier protein] synthase | Malonyl-acyl-carrierprotein- + a cis,cis-delta13,31-C50:2-[acp] <=> CO2 + Holo-ACP-Synthases + a cis,cis-delta15,33-3-oxo-C52:2-[acp] | EC 2.3.1.179; MetaCyc RXN1G-1212; not balanced as written (CPDFORMERROR)
rxn26578 | cis,cis-delta9,21-3-oxo-C40:2-[acyl-carrier protein] synthase | Malonyl-acyl-carrierprotein- + a cis,cis-delta7,19-C38:2-[acp] <=> CO2 + Holo-ACP-Synthases + a cis,cis-delta9,21-3-oxo-C40:2-[acp] | EC 2.3.1.179; MetaCyc RXN1G-172; not balanced as written (CPDFORMERROR)
rxn26587 | cis,cis-delta5,17-3-oxo-C36:2-[acyl-carrier protein] synthase | Malonyl-acyl-carrierprotein- + a cis,cis-delta3,15-C34:2-[acp] <=> CO2 + Holo-ACP-Synthases + a cis,cis-delta5,17-3-oxo-C36:2-[acp] | EC 2.3.1.179; MetaCyc RXN1G-202; not balanced as written (CPDFORMERROR)
rxn26622 | cis,cis-delta13,25-3-oxo-C44:2-[acyl-carrier protein] synthase | Malonyl-acyl-carrierprotein- + a cis,cis-delta11,23-C42:2-[acp] <=> CO2 + Holo-ACP-Synthases + a cis,cis-delta13,25-3-oxo-C44:2-[acp] | EC 2.3.1.179; MetaCyc RXN1G-32; not balanced as written (CPDFORMERROR)
rxn26627 | cis,cis-delta7,25-3-oxo-C44:2-[acyl-carrier protein] synthase | Malonyl-acyl-carrierprotein- + a cis,cis-delta5,23-C42:2-[acp] <=> CO2 + Holo-ACP-Synthases + a cis,cis-delta7,25-3-oxo-C44:2-[acp] | EC 2.3.1.179; MetaCyc RXN1G-334; not balanced as written (CPDFORMERROR)
rxn26641 | cis,cis-delta19,37-3-oxo-C56:2-[acyl-carrier protein] synthase | Malonyl-acyl-carrierprotein- + a cis,cis-delta17,35-C54:2-[acp] <=> CO2 + Holo-ACP-Synthases + a cis,cis-delta19,37-3-oxo-C56:2-[acp] | EC 2.3.1.179; MetaCyc RXN1G-374; not balanced as written (CPDFORMERROR)
rxn26654 | cis,cis-delta15,27-3-oxo-C46:2-[acyl-carrier protein] synthase | Malonyl-acyl-carrierprotein- + a cis,cis-delta13,25-C44:2-[acp] <=> CO2 + Holo-ACP-Synthases + a cis,cis-delta15,27-3-oxo-C46:2-[acp] | EC 2.3.1.179; MetaCyc RXN1G-424; not balanced as written (CPDFORMERROR)
rxn26678 | cis,cis-delta9,27-3-oxo-C46:2-[acyl-carrier protein] synthase | Malonyl-acyl-carrierprotein- + a cis,cis-delta7,25-C44:2-[acp] <=> CO2 + Holo-ACP-Synthases + a cis,cis-delta9,27-3-oxo-C46:2-[acp] | EC 2.3.1.179; MetaCyc RXN1G-557; not balanced as written (CPDFORMERROR)
rxn26681 | cis,cis-delta11,23-3-oxo-C42:2-[acyl-carrier protein] synthase | Malonyl-acyl-carrierprotein- + a cis,cis-delta9,21-C40:2-[acp] <=> CO2 + Holo-ACP-Synthases + a cis,cis-delta11,23-3-oxo-C42:2-[acp] | EC 2.3.1.179; MetaCyc RXN1G-580; not balanced as written (CPDFORMERROR)
rxn26682 | cis,cis-delta21,39-3-oxo-C58:2-[acyl-carrier protein] synthase | Malonyl-acyl-carrierprotein- + a cis,cis-delta19-37-C56:2-[acp] <=> CO2 + Holo-ACP-Synthases + a cis,cis-delta21,39-3-oxo-C58:2-[acp] | EC 2.3.1.179; MetaCyc RXN1G-582; not balanced as written (CPDFORMERROR)
rxn26690 | cis,cis-delta17,29-3-oxo-C48:2-[acyl-carrier protein] synthase | Malonyl-acyl-carrierprotein- + a cis,cis-delta15,27-C46:2-[acp] <=> CO2 + Holo-ACP-Synthases + a cis,cis-delta17,29-3-oxo-C48:2-[acp] | EC 2.3.1.179; MetaCyc RXN1G-660; not balanced as written (CPDFORMERROR)
rxn26698 | cis,cis-delta5,23-3-oxo-C42:2-[acyl-carrier protein] synthase | Malonyl-acyl-carrierprotein- + a cis,cis-delta3,21-C40:2-[acp] <=> CO2 + Holo-ACP-Synthases + a cis,cis-delta5,23-3-oxo-C42:2-[acp] | EC 2.3.1.179; MetaCyc RXN1G-79; not balanced as written (CPDFORMERROR)
rxn26704 | cis,cis-delta11,29-3-oxo-C48:2-[acyl-carrier protein] synthase | Malonyl-acyl-carrierprotein- + a cis,cis-delta9,27-C46:2-[acp] <=> CO2 + Holo-ACP-Synthases + a cis,cis-delta11,29-3-oxo-C48:2-[acp] | EC 2.3.1.179; MetaCyc RXN1G-818; not balanced as written (CPDFORMERROR)
rxn26712 | cis,cis-delta19,31-3-oxo-C50:2-[acyl-carrier protein] synthase | Malonyl-acyl-carrierprotein- + a cis,cis-delta17,29-C48:2-[acp] <=> CO2 + Holo-ACP-Synthases + a cis,cis-delta19,31-3-oxo-C50:2-[acp] | EC 2.3.1.179; MetaCyc RXN1G-883; not balanced as written (CPDFORMERROR)
rxn26717 | cis,cis-delta7,19-3-oxo-C38:2-[acyl-carrier protein] synthase | Malonyl-acyl-carrierprotein- + a cis,cis-delta5,17-C36:2-[acp] <=> CO2 + Holo-ACP-Synthases + a cis,cis-delta7,19-3-oxo-C38:2-[acp] | EC 2.3.1.179; MetaCyc RXN1G-89; not balanced as written (CPDFORMERROR)
rxn26722 | cis,cis-delta17,35-3-oxo-C54:2-[acyl-carrier protein] synthase | Malonyl-acyl-carrierprotein- + a cis,cis-delta15,33-C52:2-[acp] <=> CO2 + Holo-ACP-Synthases + a cis,cis-delta17,35-3-oxo-C54:2-[acp] | EC 2.3.1.179; MetaCyc RXN1G-94; not balanced as written (CPDFORMERROR)
rxn27506 | Beta-ketoacyl-acyl-carrier-protein synthase II | Malonyl-acyl-carrierprotein- + Palmitoleoyl-ACPs + (Z)-hexadec-11-enoyl-ACP <=> CO2 + ACP + 3-oxo-cis-vaccenoyl-ACPs + (Z)-3-oxooctadec-13-enoyl-ACP | EC 2.3.1.179; not balanced as written (CPDFORMERROR)
rxn30094 | 3-oxoacyl-[acyl-carrier-protein] synthase homolog | Malonyl-acyl-carrierprotein- + Acetyl-ACP <=> CO2 + Acetoacetyl-ACP + ACP | EC 2.3.1.179, 2.3.1.180, 2.3.1.41, 2.3.1.85, 2.3.1.86; KEGG R04355; MetaCyc 3-OXOACYL-ACP-SYNTH-BASE-RXN; BiGG ACMAT1, CEM1_1, FAS2_1_1, KAS14; also called 3-oxoacyl-[acyl-carrier-protein] synthase III, beta-ketoacyl-ACP synthase III / 3-ketoacyl-acyl carrier protein synthase III (KAS III); 3oxoacyl-acp synthase (c4:0); Acyl-[acyl-carrier-protein]:malonyl-[acyl-carrier-protein]; Acyl-[acyl-carrier-protein]:malonyl-[acyl-carrier-protein] C-acyltransferase (decarboxylating); obsolete duplicate of rxn05347, rxn31252, rxn37965
rxn30095 | 3-oxoacyl-[acyl-carrier-protein] synthase homolog | Myristoyl-ACP + Malonyl-acyl-carrierprotein- <=> CO2 + 3-oxohexadecanoyl-acp + ACP | EC 2.3.1.179, 2.3.1.180, 2.3.1.41, 2.3.1.85, 2.3.1.86; KEGG R04968; BiGG CEM1_7, FAS2_7_1, MCMAT7; Rhea 41900, 41901, 41902, 41903; also called 3-oxoacyl-[acyl-carrier-protein] synthase; 3-oxoacyl-[acyl-carrier-protein] synthase III, beta-ketoacyl-ACP synthase III / 3-ketoacyl-acyl carrier protein synthase III (KAS III); 3oxoacyl-acp synthase (c16:0); C-acyltransferase (decarboxylating); obsolete duplicate of rxn05344, rxn31276
rxn30336 | Acetyl-CoA ACP transacylase | Acetyl-CoA + ACP <=> CoA + Acetyl-ACP | EC 2.3.1.179, 2.3.1.180, 2.3.1.38, 2.3.1.85, 2.3.1.86; KEGG R01624; MetaCyc ACP-S-ACETYLTRANSFER-RXN; BiGG ACOATA, ACOATAm, FAS1_s; Rhea 41788, 41789, 41790, 41791; also called 3-oxoacyl-[acyl-carrier-protein] synthase III, beta-ketoacyl-ACP synthase III / 3-ketoacyl-acyl carrier protein synthase III (KAS III); ACAT; Acetyl-CoAACPtransacylase; [ACP]acetyltransferase; obsolete duplicate of rxn05349, rxn31225
rxn31225 | 3-oxoacyl-[acyl-carrier-protein] synthase III, chloroplast / beta-ketoacyl-ACP synthase III / 3-ketoacyl-acyl carrier protein synthase III (KAS III) | Acetyl-CoA + ACP <=> CoA + Acetyl-ACP | EC 2.3.1.179, 2.3.1.180, 2.3.1.38, 2.3.1.85, 2.3.1.86; KEGG R01624; MetaCyc ACP-S-ACETYLTRANSFER-RXN; BiGG ACOATA, ACOATAm, FAS1_s; Rhea 41788, 41789, 41790, 41791; also called 3-oxoacyl-[acyl-carrier-protein] synthase III, beta-ketoacyl-ACP synthase III / 3-ketoacyl-acyl carrier protein synthase III (KAS III); ACAT; Acetyl-CoA ACP transacylase; Acetyl-CoAACPtransacylase; obsolete duplicate of rxn05349, rxn30336
rxn31252 | 3-oxoacyl-[acyl-carrier-protein] synthase III, chloroplast / beta-ketoacyl-ACP synthase III / 3-ketoacyl-acyl carrier protein synthase III (KAS III) | Malonyl-acyl-carrierprotein- + Acetyl-ACP <=> CO2 + Acetoacetyl-ACP + ACP | EC 2.3.1.179, 2.3.1.180, 2.3.1.41, 2.3.1.85, 2.3.1.86; KEGG R04355; MetaCyc 3-OXOACYL-ACP-SYNTH-BASE-RXN; BiGG ACMAT1, CEM1_1, FAS2_1_1, KAS14; also called 3-oxoacyl-[acyl-carrier-protein] synthase III, beta-ketoacyl-ACP synthase III / 3-ketoacyl-acyl carrier protein synthase III (KAS III); 3-oxoacyl-[acyl-carrier-protein] synthase homolog; 3oxoacyl-acp synthase (c4:0); Acyl-[acyl-carrier-protein]:malonyl-[acyl-carrier-protein]; obsolete duplicate of rxn05347, rxn30094, rxn37965
rxn31259 | 3-oxoacyl-[acyl-carrier-protein] synthase III, chloroplast / beta-ketoacyl-ACP synthase III / 3-ketoacyl-acyl carrier protein synthase III (KAS III) | Dodecanoyl-ACP + Malonyl-acyl-carrierprotein- <=> CO2 + 3-oxotetradecanoyl-acp + ACP | EC 2.3.1.179, 2.3.1.180, 2.3.1.41, 2.3.1.85, 2.3.1.86; KEGG R04726; MetaCyc RXN-9535; BiGG 3OAS140, CEM1_6, FAS2_6_1, MCMAT6; Rhea 41884, 41885, 41886, 41887; also called 3-ketoacyl-acyl carrier protein synthase; 3-oxoacyl-[acyl-carrier-protein] synthase; 3-oxoacyl-[acyl-carrier-protein] synthase (n-C14:0); 3-oxoacyl-[acyl-carrier-protein] synthase III, beta-ketoacyl-ACP synthase III / 3-ketoacyl-acyl carrier protein synthase III (KAS III); obsolete duplicate of rxn05345, rxn25645, rxn38490
rxn31268 | 3-oxoacyl-[acyl-carrier-protein] synthase III, chloroplast / beta-ketoacyl-ACP synthase III / 3-ketoacyl-acyl carrier protein synthase III (KAS III) | Butyryl-ACP + Malonyl-acyl-carrierprotein- <=> CO2 + 3-Oxohexanoyl-[acp] + ACP | EC 2.3.1.179, 2.3.1.180, 2.3.1.41, 2.3.1.85, 2.3.1.86; KEGG R04952; MetaCyc RXN-9516; BiGG 3OAS60, CEM1_2, FAS2_2_1, MCMAT2; Rhea 41820, 41821, 41822, 41823; also called 3-oxo-hexanoyl-[acyl-carrier protein] synthase; 3-oxoacyl-[acyl-carrier-protein] synthase; 3-oxoacyl-[acyl-carrier-protein] synthase (n-C6:0); 3-oxoacyl-[acyl-carrier-protein] synthase III, beta-ketoacyl-ACP synthase III / 3-ketoacyl-acyl carrier protein synthase III (KAS III); obsolete duplicate of rxn05346, rxn25639, rxn38482
rxn31270 | 3-oxoacyl-[acyl-carrier-protein] synthase III, chloroplast / beta-ketoacyl-ACP synthase III / 3-ketoacyl-acyl carrier protein synthase III (KAS III) | H+ + Hexanoyl-ACP + Malonyl-acyl-carrierprotein- <=> CO2 + 3-oxooctanoyl-acp + ACP | EC 2.3.1.179, 2.3.1.180, 2.3.1.41, 2.3.1.85, 2.3.1.86; KEGG R04957; MetaCyc RXN-9523; BiGG 3OAS80, CEM1_3, FAS2_3_1, MCMAT3; Rhea 41836, 41837, 41838, 41839; also called 3-oxo-octanoyl-[acyl-carrier protein] synthase; 3-oxoacyl-[acyl-carrier-protein] synthase; 3-oxoacyl-[acyl-carrier-protein] synthase (n-C8:0); 3-oxoacyl-[acyl-carrier-protein] synthase III, beta-ketoacyl-ACP synthase III / 3-ketoacyl-acyl carrier protein synthase III (KAS III); not balanced as written (CI:-1); obsolete duplicate of rxn05350, rxn25640, rxn38485
rxn31271 | 3-oxoacyl-[acyl-carrier-protein] synthase III, chloroplast / beta-ketoacyl-ACP synthase III / 3-ketoacyl-acyl carrier protein synthase III (KAS III) | Octanoyl-ACP + Malonyl-acyl-carrierprotein- <=> CO2 + 3-oxodecanoyl-acp + ACP | EC 2.3.1.179, 2.3.1.180, 2.3.1.41, 2.3.1.85, 2.3.1.86; KEGG R04960; MetaCyc RXN-9527; BiGG 3OAS100, CEM1_4, FAS2_4_1, MCMAT4; Rhea 41852, 41853, 41854, 41855; also called 3-oxo-decanoyl-[acyl-carrier protein] synthase; 3-oxoacyl-[acyl-carrier-protein] synthase; 3-oxoacyl-[acyl-carrier-protein] synthase (n-C10:0); 3-oxoacyl-[acyl-carrier-protein] synthase III, beta-ketoacyl-ACP synthase III / 3-ketoacyl-acyl carrier protein synthase III (KAS III); obsolete duplicate of rxn05343, rxn25642, rxn38486
rxn31273 | 3-oxoacyl-[acyl-carrier-protein] synthase III, chloroplast / beta-ketoacyl-ACP synthase III / 3-ketoacyl-acyl carrier protein synthase III (KAS III) | Decanoyl-ACP + Malonyl-acyl-carrierprotein- <=> CO2 + 3-oxododecanoyl-acp + ACP | EC 2.3.1.179, 2.3.1.180, 2.3.1.41, 2.3.1.85, 2.3.1.86; KEGG R04963; MetaCyc RXN-9531; BiGG 3OAS120, CEM1_5, FAS2_5_1, MCMAT5; Rhea 41868, 41869, 41870, 41871; also called 3-oxo-dodecanoyl-[acyl-carrier protein] synthase; 3-oxoacyl-[acyl-carrier-protein] synthase; 3-oxoacyl-[acyl-carrier-protein] synthase (n-C12:0); 3-oxoacyl-[acyl-carrier-protein] synthase III, beta-ketoacyl-ACP synthase III / 3-ketoacyl-acyl carrier protein synthase III (KAS III); obsolete duplicate of rxn05348, rxn25644, rxn38487
rxn31276 | 3-oxoacyl-[acyl-carrier-protein] synthase III, chloroplast / beta-ketoacyl-ACP synthase III / 3-ketoacyl-acyl carrier protein synthase III (KAS III) | Myristoyl-ACP + Malonyl-acyl-carrierprotein- <=> CO2 + 3-oxohexadecanoyl-acp + ACP | EC 2.3.1.179, 2.3.1.180, 2.3.1.41, 2.3.1.85, 2.3.1.86; KEGG R04968; BiGG CEM1_7, FAS2_7_1, MCMAT7; Rhea 41900, 41901, 41902, 41903; also called 3-oxoacyl-[acyl-carrier-protein] synthase; 3-oxoacyl-[acyl-carrier-protein] synthase III, beta-ketoacyl-ACP synthase III / 3-ketoacyl-acyl carrier protein synthase III (KAS III); 3-oxoacyl-[acyl-carrier-protein] synthase homolog; 3oxoacyl-acp synthase (c16:0); obsolete duplicate of rxn05344, rxn30095
rxn37965 | acetoacetyl-[acyl-carrier protein] synthase | Malonyl-acyl-carrierprotein- + Acetyl-ACP <=> CO2 + Acetoacetyl-ACP + ACP | EC 2.3.1.179, 2.3.1.180, 2.3.1.41, 2.3.1.85, 2.3.1.86; KEGG R04355; MetaCyc 3-OXOACYL-ACP-SYNTH-BASE-RXN; BiGG ACMAT1, CEM1_1, FAS2_1_1, KAS14; also called 3-oxoacyl-[acyl-carrier-protein] synthase III, beta-ketoacyl-ACP synthase III / 3-ketoacyl-acyl carrier protein synthase III (KAS III); 3-oxoacyl-[acyl-carrier-protein] synthase homolog; 3oxoacyl-acp synthase (c4:0); Acyl-[acyl-carrier-protein]:malonyl-[acyl-carrier-protein]; obsolete duplicate of rxn05347, rxn30094, rxn31252